EC 1.14.20.1, deacetoxycephalosporin-C synthase (SABIO-RK enzyme)
Other names: penicillin-N,2-oxoglutarate:oxygen oxidoreductase (ring-expanding); DAOCS; penicillin N expandase; DAOC synthase
Class: Oxidoreductases > Acting on paired donors with incorporation of molecular oxygen > With 2-oxoglutarate as one donor, and the other dehydrogenated

Reactions measured:
- H2O + 2 CO2 + 2 Succinate + Deacetylcephalosporin C <-> 2 O2 + 2 2-Oxoglutarate + Penicillin N
- O2 + 2-Oxoglutarate + Penicillin N <-> H2O + CO2 + Succinate + Deacetoxycephalosporin C
- O2 + 2-Oxoglutarate + Penicillin G <-> H2O + CO2 + Succinate + Phenylacetyl-7-aminodeacetoxy cephalosporanic acid
- O2 + 4-Methyl-2-oxopentanoate + Penicillin G <-> H2O + CO2 + Isovaleric acid + Phenylacetyl-7-aminodeacetoxy cephalosporanic acid
- O2 + 2-Oxohexanoate + Penicillin G <-> H2O + CO2 + Pentanoate + Phenylacetyl-7-aminodeacetoxy cephalosporanic acid
- O2 + 4-Methyl-2-oxopentanoate + Ampicillin <-> H2O + CO2 + Cephalexin + Isovaleric acid
- O2 + 2-Oxohexanoate + Ampicillin <-> H2O + CO2 + Pentanoate + Cephalexin
- O2 + 2-Oxoglutarate + Ampicillin <-> H2O + CO2 + Succinate + Cephalexin